Compound: Propaphos
KEGG compound C19013

Properties
  Formula: C13H21O4PS
  Exact mass: 304.0898
  Mol weight: 304.3422

Classification
  Pesticides > Obsolete pesticides > Insecticides > Organophosphorus insecticides

Cross-references
  CAS: 7292-16-2
  PubChem: 124489685
  ChEBI: 38858
